Operon: yebK
Species: Escherichia coli K-12 MG1655
Database: RegulonDB 14.5
Location: 1936652-1937521, forward strand
Promoter sequences: the transcription start is the capital letter

Genes in order:
1. yebK (b1853): DNA-binding transcriptional repressor YebK

Transcription units:
- yebK; repressed by YebK. Weak evidence.
